L-asparagine biosynthesis
Source: HumanCyc, through Pathway Commons. Organism: Homo sapiens.
The pairs below are inferred automatically from reactions and complexes. Any citations are for those, not for the pair itself.

Binary relations derived from the pathway's reactions:
- L-aspartate(1-) is consumed under control of ASNS [PMID 2564390, 2886907].
- L-glutamine zwitterion is consumed under control of ASNS [PMID 2564390].
- L-aspartate(1-) is used to produce L-glutamate(1-) [PMID 2225456, 2241899, 2564390, 2886907, 4052435, 6930651 and 1 more]; adenosine 5'-monophosphate(2-) [PMID 518841, 2564390, 8449960, 15779907, 17384640, 17496144 and 3 more]; L-asparagine zwitterion [PMID 2564390].
- L-glutamine zwitterion is used to produce L-glutamate(1-) [PMID 762062, 1460020, 2564390, 3214421, 4348202, 4684686 and 16 more]; adenosine 5'-monophosphate(2-) [PMID 2564390, 7706277, 8078941, 8089153, 12547821, 23816837]; L-asparagine zwitterion [PMID 2564390].
- ASNS controls production of L-glutamate(1-) [PMID 2564390, 2886907]; L-asparagine zwitterion, adenosine 5'-monophosphate(2-) [PMID 2564390].
- L-aspartate(1-) reacts with L-glutamine zwitterion [PMID 2564390].

Genes (1): ASNS
Small molecules (5): L-asparagine zwitterion; L-aspartate(1-); L-glutamate(1-); L-glutamine zwitterion; adenosine 5'-monophosphate(2-)